Pathway: lipoprotein biosynthesis (diacylglyceryl transfer)
Organism: Synechococcus sp. (strain CC9902)

Class: Protein modification

Member: Phosphatidylglycerol--prolipoprotein diacylglyceryl transferase, gene lgt (Syncc9902_1736), UniProt Q3AWL5, EC 2.5.1.145
  L-cysteinyl-[prolipoprotein] + a 1,2-diacyl-sn-glycero-3-phospho-(1'-sn-glycerol) = an S-1,2-diacyl-sn-glyceryl-L-cysteinyl-[prolipoprotein] + sn-glycerol 1-phosphate + H(+) [RHEA:56712]
  Location: Cell inner membrane; Multi-pass membrane protein
  Evidence for the pathway: by sequence model
